VSTM4 (Homo sapiens): relations recorded in Comparative Toxicogenomics Database
Pathway Commons computed the links between genes from records about chemicals. Many just mean that two genes share a chemical or a treatment in the cited papers.

VSTM4 has its expression controlled by INS [PMID 28628672].
VSTM4 is affected by 17beta-estradiol [PMID 17404688]; 2,2',4,4'-Tetrabromodiphenyl ether [PMID 19095052]; 3-isobutyl-1-methyl-7H-xanthine [PMID 28628672]; Aflatoxin B2 alpha [PMID 30157460]; Arsenic [PMID 25304211]; N(alpha)-methyl-L-tryptophan [PMID 31054353]; S-(1,2-dichlorovinyl)-L-cysteine [PMID 35811015]; Vitamin E [PMID 19244175]; aflatoxin B1 [PMID 27153756, 30157460]; benzo[a]pyrene [PMID 27901495, 30157460]; bis(2-ethylhexyl) phthalate [PMID 31163220]; bisphenol F [PMID 28628672]; calcitriol [PMID 26485663]; dexamethasone [PMID 28628672]; doxorubicin [PMID 29803840]; folic acid [PMID 21867686]; fonofos [PMID 22847954]; indometacin [PMID 28628672]; methotrexate [PMID 24449571]; p-chloromercuribenzoic acid [PMID 27188386]; parathion [PMID 22847954]; progesterone [PMID 17404688]; silicon dioxide [PMID 23806026]; sunitinib [PMID 31533062]; terbufos [PMID 22847954].
VSTM4 is affected by triclosan [PMID 30510588]; valproic acid [PMID 29154799].